Organism: Homo sapiens
Source: DisGeNet, disease

Members (3):
- HOXC13, KRT74, KRT85

Category: Ectodermal Dysplasia, Pure Hair-Nail Type